3-(6-isobutyl-9-methoxy-1,4-dioxo-1,2,3,4,6,7,12,12a-octahydropyrazino(1',2'-1,6)pyrido(3,4-b)indol-3-yl)propionic acid tert-butyl ester
Bos taurus, Comparative Toxicogenomics Database, MeSH C541506

Interactions in context:
- 3-(6-isobutyl-9-methoxy-1,4-dioxo-1,2,3,4,6,7,12,12a-octahydropyrazino(1',2'-1,6)pyrido(3,4-b)indol-3-yl)propionic acid tert-butyl ester inhibits the reaction [ABCG2 protein polymorphism results in increased export of danofloxacin] (PMID 21821808)
- 3-(6-isobutyl-9-methoxy-1,4-dioxo-1,2,3,4,6,7,12,12a-octahydropyrazino(1',2'-1,6)pyrido(3,4-b)indol-3-yl)propionic acid tert-butyl ester inhibits the reaction [ABCG2 protein polymorphism results in increased export of difloxacin] (PMID 21821808)
- 3-(6-isobutyl-9-methoxy-1,4-dioxo-1,2,3,4,6,7,12,12a-octahydropyrazino(1',2'-1,6)pyrido(3,4-b)indol-3-yl)propionic acid tert-butyl ester inhibits the reaction [ABCG2 protein polymorphism results in increased export of Enrofloxacin] (PMID 21821808)
- 3-(6-isobutyl-9-methoxy-1,4-dioxo-1,2,3,4,6,7,12,12a-octahydropyrazino(1',2'-1,6)pyrido(3,4-b)indol-3-yl)propionic acid tert-butyl ester inhibits the reaction [ABCG2 protein polymorphism results in increased export of Mitoxantrone] (PMID 21821808)
- 3-(6-isobutyl-9-methoxy-1,4-dioxo-1,2,3,4,6,7,12,12a-octahydropyrazino(1',2'-1,6)pyrido(3,4-b)indol-3-yl)propionic acid tert-butyl ester inhibits the reaction [ABCG2 protein polymorphism results in increased export of Nitrofurantoin] (PMID 21821808)
- 3-(6-isobutyl-9-methoxy-1,4-dioxo-1,2,3,4,6,7,12,12a-octahydropyrazino(1',2'-1,6)pyrido(3,4-b)indol-3-yl)propionic acid tert-butyl ester inhibits the reaction [ABCG2 protein results in increased export of danofloxacin] (PMID 21821808)
- 3-(6-isobutyl-9-methoxy-1,4-dioxo-1,2,3,4,6,7,12,12a-octahydropyrazino(1',2'-1,6)pyrido(3,4-b)indol-3-yl)propionic acid tert-butyl ester inhibits the reaction [ABCG2 protein results in increased export of difloxacin] (PMID 21821808)
- 3-(6-isobutyl-9-methoxy-1,4-dioxo-1,2,3,4,6,7,12,12a-octahydropyrazino(1',2'-1,6)pyrido(3,4-b)indol-3-yl)propionic acid tert-butyl ester inhibits the reaction [ABCG2 protein results in increased export of Enrofloxacin] (PMID 21821808)
- 3-(6-isobutyl-9-methoxy-1,4-dioxo-1,2,3,4,6,7,12,12a-octahydropyrazino(1',2'-1,6)pyrido(3,4-b)indol-3-yl)propionic acid tert-butyl ester inhibits the reaction [ABCG2 protein results in increased export of Mitoxantrone] (PMID 21821808)
- 3-(6-isobutyl-9-methoxy-1,4-dioxo-1,2,3,4,6,7,12,12a-octahydropyrazino(1',2'-1,6)pyrido(3,4-b)indol-3-yl)propionic acid tert-butyl ester inhibits the reaction [ABCG2 protein results in increased export of Nitrofurantoin] (PMID 21821808)
- 3-(6-isobutyl-9-methoxy-1,4-dioxo-1,2,3,4,6,7,12,12a-octahydropyrazino(1',2'-1,6)pyrido(3,4-b)indol-3-yl)propionic acid tert-butyl ester inhibits the reaction [ABCG2 protein results in increased transport of 2-amino-1-methyl-6-phenylimidazo(4,5-b)pyridine] (PMID 23652544)

Effects on cell and tissue processes:
- 3-(6-isobutyl-9-methoxy-1,4-dioxo-1,2,3,4,6,7,12,12a-octahydropyrazino(1',2'-1,6)pyrido(3,4-b)indol-3-yl)propionic acid tert-butyl ester inhibits the reaction [ABCG2 protein results in increased transport], in Kidney, Cell Line (PMID 23652544)
